# UDP-alpha-D-glucose:(R)-3-(phenyl)lactate O-beta-D-glucosyltransferase
KEGG reaction R12916

[Equation]
Phenyllactate + UDP-glucose <=> Phenyllactylglucose + UDP

[Compounds]
- UDP (C00015, C9H14N2O12P2)
- UDP-glucose (C00029, C15H24N2O17P2)
- Phenyllactate (C05607, C9H10O3)
- Phenyllactylglucose (C22430, C15H20O8)

[Substrate-product pairs]
- Phenyllactate / Phenyllactylglucose (RC00523)

[Pathways]
- Tropane, piperidine and pyridine alkaloid biosynthesis (map00960)
- Biosynthesis of secondary metabolites (map01110)

[Enzymes]
- phenyllactate glucosyltransferase (EC 2.4.1.399)
- (EC 2.4.1.-)

[Orthologs]
- phenyllactate glucosyltransferase (UGT1, K25582)

[Comment]
- UDP-glycosyltransferase
